Organism: Nocardia farcinica (strain IFM 10152)

Sub-pathway: acetyl-CoA from acetate
Step 1 of 2: Acetate kinase, gene ackA (NFA_53450), UniProt Q5YNP4, EC 2.7.2.1
  acetate + ATP = acetyl phosphate + ADP [RHEA:11352]
  Cofactors: Mg(2+), Mn(2+)
  Location: Cytoplasm
  Evidence for the pathway: by sequence model

Pathway: acetyl-CoA biosynthesis (metabolic intermediate biosynthesis) in Nocardia farcinica (strain IFM 10152).
